Caption: Schematic diagram of jasmonic acid biosynthesis and metabolism in response to abiotic stresses. In the chloroplast, JA biosynthesis begins with the chloroplast membrane release of linolenic acid, which is finally converted to 12-oxo-PDA. Upon transport of 12-oxo-PDA into the peroxisome, a series of enzymes work to convert it to JA, which is then exported to the cytoplasm. JA may be metabolized into different compounds depending on the chemical modification of the carboxylic acid group, the pentenyl side chain, or the pentanone ring. JA, jasmonic acid; JA-Ile, jasmonyl isoleucine; MeJA, methyl jasmonate; 12-HSO4-JA, 12-hydroxyjasmonic acid sulfate; 12-oxo-PDA, 12-oxo-phytodienoic acid.
Paper: Jasmonic Acid Signaling Pathway in Response to Abiotic Stresses in Plants. Md. Sarafat Ali, et al. Int J Mol Sci. 2020 Jan;21(2):621. PMC7013817, F2
Pathway figure: Jasmonic acid biosynthesis and metabolism in response to abiotic stresses
